Caption: Mechanisms of bile acid homeostasis. Activation of FXR by CDCA or OCA results in increased expression of small heterodimer partner (SHP) and fibroblast growth factor 19 (FGF‐19), genes that suppress Cholesterol 7α‐hydroxylase (CYP7A1), the rate‐limiting enzyme in the de novo bile acid synthesis pathway. FXR also directly regulates bile acids via induction of the bile acid salt export pump (BSEP), which effluxes bile acids from hepatocytes to bile and heterodimer organic solute transporters, OST α and OST β, which transport bile acids form hepatocytes to blood circulation.
Paper: Obeticholic acid, a selective farnesoid X receptor agonist, regulates bile acid homeostasis in sandwich‐cultured human hepatocytes. Yuanyuan Zhang, et al. Pharmacol Res Perspect. 2017 Aug;5(4):e00329. PMC5684861, Figure 6
Pathway figure: Bile acid homeostasis
